Reaction: H2O + 4-Fluorobenzoyl-CoA <-> Coenzyme A + 4-Fluorobenzoate (SABIO-RK)

Pseudomonas sp.: 4-hydroxybenzoyl-CoA thioesterase (EC 3.1.2.23).
  - H2O + 4-Fluorobenzoyl-CoA => Coenzyme A + 4-Fluorobenzoate; rate law Michaelis-Menten; recombinant; pH 7.5, 25 °C; kcat 9.7 ± 0.7 s^-1, Km(4-Fluorobenzoyl-CoA) 0.00052 ± 6e-05 M, kcat/Km(4-Fluorobenzoyl-CoA) 1.9e+04 M^-1 s^-1, concentration(unknown compound) 5.2e-08 M
Pseudomonas sp.: 4-hydroxybenzoyl-CoA thioesterase (EC 3.1.2.23), P56653. Source: Structure-activity analysis of base and enzyme-catalyzed 4-hydroxybenzoyl coenzyme A hydrolysis (PMID 16962159).
  - 4-Fluorobenzoyl-CoA + H2O => 4-Fluorobenzoate + Coenzyme A
  values for wildtype, pH 7.5, 25.0 °C: Km(4-Fluorobenzoyl-CoA) 0.00052 M, kcat(4-Fluorobenzoyl-CoA) 9.7 s^-1, kcat/Km(4-Fluorobenzoyl-CoA) 1.9e+04 M^-1 s^-1
  values for mutant D32S, pH 7.5, 25.0 °C: Km(4-Fluorobenzoyl-CoA) 0.00028 M, kcat(4-Fluorobenzoyl-CoA) 0.238 s^-1, kcat/Km(4-Fluorobenzoyl-CoA) 860 M^-1 s^-1